Glycogen-glycogenin reacts with n orthophosphates, yielding n glucose 1-phosphates and limit dextrin-glycogenin
Signed pathway graph from Reactome. Organism: Homo sapiens.
Genes (2): GYG1, GYG2

phosphate activates or gives rise to (+) GYG2; GYG1; Cori ester
AMP activates or gives rise to (+) GYG2; GYG1
glycogen phosphorylase, liver form, tetramer a activates or gives rise to (+) Cori ester
glycogen phosphorylase, liver form, tetramer b activates or gives rise to (+) GYG2
GYG2 activates or gives rise to (+) GYG2; Cori ester
glycogen phosphorylase, muscle form, tetramer a activates or gives rise to (+) Cori ester
glycogen phosphorylase, muscle form, tetramer b activates or gives rise to (+) GYG1
GYG1 activates or gives rise to (+) GYG1; Cori ester